Relations of Homo sapiens TNNI3 in PhosphoSitePlus, through Pathway Commons

TNNI3 has its phosphorylation controlled by MYLK3 [PMID 8543035, 11121119, 15134451, 18445579, 19366211, 20079747 and 19 more]; PRKAA1 [PMID 8543035, 11121119, 15134451, 18445579, 19366211, 20079747 and 21 more]; PRKACA [PMID 2226863, 8543035, 9346285, 11121119, 15134451, 18445579 and 24 more]; PRKCA [PMID 8543035, 11121119, 12044157, 12551921, 15134451, 18445579 and 26 more]; PRKCD [PMID 8543035, 11121119, 12044157, 15134451, 18445579, 18986304 and 24 more]; PRKCE [PMID 12551921, 15134451, 22456184, 22972900, 24116014, 24466001]; STK4 [PMID 12044157, 18986304, 19366211, 22456184, 22972900, 24116014 and 4 more].